Pathway figure: Schematic representation of the synthesis pathway of riboflavin (adapted from  in Sung, Lee, J
Paper: Molecular Mechanisms of Bacterial Bioluminescence. Eveline Brodl, et al. Comput Struct Biotechnol J. 2018;16:551-564. PMC6279958, Scheme 3
Candidate Homo sapiens genes, from OCR of the figure and alias matching: RIT2, RIT1, FMN1

Caption: Schematic representation of the synthesis pathway of riboflavin (adapted from in Sung, Lee, J. Photosci., []). Guanosine triphosphate (GTP) is converted to 2,5-diamino-6-(5′-phosphoribosylamino)-4-pyrimidineone (DAPO) by RibA, which is further converted in three steps to 5-amino-6-(D-ribitylamino)uracil (APDO). Another route starts from ribulose 5-phosphate, which is converted to 3,4-dihydroxy-2-butanone 4-phosphate (DHBP) by RibB. The enzyme RibH produces the product 6,7-dimethyl-8-ribityllumazine (lumazine) from DHBP and APDO. Lumazine is converted to riboflavin by RibE, which is subsequently transformed into flavin mononucleotide (FMN) by a riboflavin kinase.
